GOLIM4: pathway-derived functional interactions
Reactome functional interaction network. Organism: Homo sapiens.

GOLIM4 is acted on by [activation] RAB33B.
GOLIM4 is functionally linked, without direction, to [same complex, shared input] BET1L, COG1, COG2, COG3, COG4, COG5, COG6, COG7, COG8, CUX1, STX5, YKT6.
GOLIM4 is functionally linked, without direction, to [same complex] GOLGA5, GOSR1.